# ENO1 (enolase 1)

Organism: Homo sapiens
Source: TRRUST v2
Content: regulatory links found by sentence-based text mining and checked by hand

Repressed targets (1):
- MYC (MYC proto-oncogene, bHLH transcription factor): PMID 10681589, 9119380, 10528225, 10802057, 18490439, 20412594, 7880838

Targets, direction not stated (3):
- HSD3B2 (hydroxy-delta-5-steroid dehydrogenase, 3 beta- and steroid delta-isomerase 2): PMID 15642786
- MYCN (MYCN proto-oncogene, bHLH transcription factor): PMID 15382088
- PTGS2 (prostaglandin-endoperoxide synthase 2): PMID 19846662
